A biochemical reaction

Equation
[Enzyme]-S-sulfanylcysteine + [Protein]-L-cysteine <=> [Enzyme]-cysteine + [Protein]-S-sulfanyl-L-cysteine

Compounds
[Protein]-L-cysteine (C02743, C4H6N2O2SR2)
[Enzyme]-cysteine (C15811, C4H6N2O2SR2)
[Enzyme]-S-sulfanylcysteine (C15812, C4H6N2O2S2R2)
[Protein]-S-sulfanyl-L-cysteine (C21440, C4H6N2O2S2R2)

Substrate-product pairs
[Protein]-L-cysteine / [Protein]-S-sulfanyl-L-cysteine (RC02313)
[Enzyme]-cysteine / [Enzyme]-S-sulfanylcysteine (RC02313)

Name of this reaction: [enzyme]-S-sulfanylcysteine:sulfur-acceptor sulfurtransferase
KEGG reaction R11529

Enzymes
cysteine desulfurase (EC 2.8.1.7)

Orthologs
cysteine desulfurase (iscS, NFS1, K04487): human NFS1; budding yeast NFS1; Arabidopsis NFS1; E. coli iscS

Comment
[Enzyme] is the enzyme itself.
[Protein] is sulfur-carrier protein sulfurtransferases.

Cross-references
RHEA: 43891
